Pathway: ubiquinone biosynthesis
Organism: Escherichia coli O81 (strain ED1a)

Class: Cofactor biosynthesis

Member: 4-hydroxybenzoate octaprenyltransferase, gene ubiA (ECED1_4755), UniProt B7MRH2, EC 2.5.1.39
  all-trans-octaprenyl diphosphate + 4-hydroxybenzoate = 4-hydroxy-3-(all-trans-octaprenyl)benzoate + diphosphate [RHEA:27782]
  Cofactors: Mg(2+)
  Location: Cell inner membrane; Multi-pass membrane protein
  Evidence for the pathway: by sequence model
Member: Chorismate pyruvate-lyase, gene ubiC (ECED1_4754), UniProt B7N2P6, EC 4.1.3.40
  chorismate = 4-hydroxybenzoate + pyruvate [RHEA:16505]
  Location: Cytoplasm
  Function: Removes the pyruvyl group from chorismate, with concomitant aromatization of the ring, to provide 4-hydroxybenzoate (4HB) for the ubiquinone pathway.
  Evidence for the pathway: by sequence model
Member: Ubiquinone/menaquinone biosynthesis C-methyltransferase UbiE, gene ubiE (ECED1_4537), UniProt B7N2E1, EC 2.1.1.163, 2.1.1.201
  a 2-demethylmenaquinol + S-adenosyl-L-methionine = a menaquinol + S-adenosyl-L-homocysteine + H(+) [RHEA:42640]
  a 2-methoxy-6-(all-trans-polyprenyl)benzene-1,4-diol + S-adenosyl-L-methionine = a 5-methoxy-2-methyl-3-(all-trans-polyprenyl)benzene-1,4-diol + S-adenosyl-L-homocysteine + H(+) [RHEA:28286]
  Evidence for the pathway: by sequence model
Member: Ubiquinone biosynthesis O-methyltransferase, gene ubiG (ECED1_2698), UniProt B7MXR3, EC 2.1.1.222, 2.1.1.64
  a 3-demethylubiquinol + S-adenosyl-L-methionine = a ubiquinol + S-adenosyl-L-homocysteine + H(+) [RHEA:44380]
  a 3-(all-trans-polyprenyl)benzene-1,2-diol + S-adenosyl-L-methionine = a 2-methoxy-6-(all-trans-polyprenyl)phenol + S-adenosyl-L-homocysteine + H(+) [RHEA:31411]
  Evidence for the pathway: by sequence model
Regulator: Probable protein kinase UbiB, gene ubiB (ECED1_4539), UniProt B7N2E3, EC 2.7.-.-
  Location: Cell inner membrane; Multi-pass membrane protein
  Function: Is probably a protein kinase regulator of UbiI activity which is involved in aerobic coenzyme Q (ubiquinone) biosynthesis.
